Organism: Homo sapiens

Regulation collected from pathway and interaction resources:
SP1 (Transcription factor Sp1) induces transcription of [this gene product] [ExTRI, HOCOMOCO, NTNU.Curated, TRRUST, DoRothEA confidence C; PMID 17551100, 20427719, 21411560, 23714681]
EGR1 (Early growth response protein 1) represses transcription of [this gene product] [ExTRI, PAZAR, RegNetwork, SIGNOR, TRED, TRRUST, DoRothEA confidence A; PMID 15659537, 20427719]
NFKB1 (Nuclear factor NF-kappa-B p105 subunit) activates (majority of sources) or inhibits [this gene product] [ExTRI, NTNU.Curated, RegNetwork, TRED, TRRUST, DoRothEA confidence A; PMID 15659537, 20427719]
NFKB1 complex induces transcription of [this gene product] [ExTRI, NTNU.Curated, TRRUST; PMID 15659537, 20427719]
NFKB1+NFKB2 complex induces transcription of [this gene product] [ExTRI, NTNU.Curated, TRRUST; PMID 15659537, 20427719]
NFKB1+REL complex induces transcription of [this gene product] [ExTRI, NTNU.Curated, TRRUST; PMID 15659537, 20427719]
NFKB1+RELA complex induces transcription of [this gene product] [ExTRI, NTNU.Curated, TRRUST; PMID 15659537, 20427719]
NFKB1+RELB complex induces transcription of [this gene product] [ExTRI, NTNU.Curated, TRRUST; PMID 15659537, 20427719]
NFKB2 complex induces transcription of [this gene product] [ExTRI, NTNU.Curated, TRRUST; PMID 15659537, 20427719]
NFKB2+REL complex induces transcription of [this gene product] [ExTRI, NTNU.Curated, TRRUST; PMID 15659537, 20427719]
NFKB2+RELA complex induces transcription of [this gene product] [ExTRI, NTNU.Curated, TRRUST; PMID 15659537, 20427719]
NFKB2+RELB complex induces transcription of [this gene product] [ExTRI, NTNU.Curated, TRRUST; PMID 15659537, 20427719]
REL complex induces transcription of [this gene product] [ExTRI, NTNU.Curated, TRRUST; PMID 15659537, 20427719]
RELA (Transcription factor p65) induces transcription of [this gene product] [ExTRI, TRRUST, DoRothEA confidence D; PMID 15659537, 20427719]
RELA complex induces transcription of [this gene product] [ExTRI, NTNU.Curated, TRRUST; PMID 15659537, 20427719]
RELA+RELB complex induces transcription of [this gene product] [ExTRI, NTNU.Curated, TRRUST; PMID 15659537, 20427719]
RELB complex induces transcription of [this gene product] [ExTRI, NTNU.Curated, TRRUST; PMID 15659537, 20427719]
REL+RELA complex induces transcription of [this gene product] [ExTRI, NTNU.Curated, TRRUST; PMID 15659537, 20427719]
REL+RELB complex induces transcription of [this gene product] [ExTRI, NTNU.Curated, TRRUST; PMID 15659537, 20427719]
ESR1 (Estrogen receptor) induces transcription of [this gene product] [ExTRI, NTNU.Curated, PAZAR, DoRothEA confidence D; PMID 9931459]
MYC (Myc proto-oncogene protein) induces transcription of [this gene product] [DoRothEA-A, HTRI, HTRIdb, RegNetwork, TRED, DoRothEA confidence A; PMID 12695333]
NF1 (Neurofibromin) regulates transcription of [this gene product] [TRRUST; PMID 17551100]
NFIC (Nuclear factor 1 C-type) induces transcription of [this gene product] [RegNetwork, TRED, TRRUST, DoRothEA confidence A; PMID 17551100]
NR3C1 (Glucocorticoid receptor) induces transcription of [this gene product] [ExTRI, NTNU.Curated, TRRUST, DoRothEA confidence D; PMID 17551100]
PGR (Progesterone receptor) induces transcription of [this gene product] [ExTRI, NTNU.Curated; PMID 18378698]
PPARD (Peroxisome proliferator-activated receptor delta) represses transcription of [this gene product] [ExTRI, GEREDB, NTNU.Curated, SIGNOR, TRRUST, DoRothEA confidence D; PMID 15591138]
SP3 (Transcription factor Sp3) induces transcription of [this gene product] [ExTRI, NTNU.Curated; PMID 11850421]
STAT5A (Signal transducer and activator of transcription 5A) induces transcription of [this gene product] [ExTRI, NTNU.Curated; PMID 18378698]

Intercellular roles and location: intracellular, receptor, transmembrane

Target: HSD11B2
Identifier: P80365
Protein name: 11-beta-hydroxysteroid dehydrogenase type 2